Organism: Drosophila melanogaster

Receptors in cell-cell communication lists:
1. Egfr (Epidermal growth factor receptor): listed by FlyPhoneDB, FlyPhoneDB2; EGFR signaling pathway; high rank; annotation
2. dlp: listed by FlyPhoneDB2; other; moderate rank; prediction

Ligand: vn
Protein name: Protein vein